Relations of Homo sapiens ZMYM2 in PhosphoSitePlus, through Pathway Commons

ZMYM2 has its phosphorylation controlled by FGFR1 [PMID 19658100]; PLK1 [PMID 16964243, 19413330, 19664994, 19664995, 19690332, 20068231 and 20 more].